Curated chemical-gene interactions, Comparative Toxicogenomics Database
Organism: Homo sapiens

The compound affects the localization of protein:
- MAP1LC3B (PMID 19848398)

The compound results in increased degradation of protein:
- SPTAN1 (PMID 19848398)

Interactions in context:
- calpeptin inhibits the reaction [the compound affects the localization of MAP1LC3B protein] (PMID 19848398)
- calpeptin inhibits the reaction [the compound promotes the reaction [MAP1LC3B protein binds to phosphatidylethanolamine]] (PMID 19848398)
- the compound promotes the reaction [MAP1LC3B protein binds to phosphatidylethanolamine] (PMID 19848398)
- calpeptin inhibits the reaction [the compound results in increased degradation of SPTAN1 protein] (PMID 19848398)

Compound: dehydroeburicoic acid (MeSH C547186)
